A KEGG ortholog group

Functional classification:
- KEGG Orthology (KO) > Brite Hierarchies > Protein families: metabolism > Polyketide biosynthesis proteins
- Polyketide biosynthesis proteins > Nonribosomal peptide synthetase (NRPS) > Linear NRPS > Anabaenopeptin synthetase

The ortholog described above: anabaenopeptin synthetase AptA
KEGG ortholog K28594
Symbol: aptA

Cross-references:
- COG: COG1020

References:
- Rouhiainen L et al. Two alternative starter modules for the non-ribosomal biosynthesis of specific anabaenopeptin variants in Anabaena (Cyanobacteria). Chem Biol 17:265-73 (2010) PMID:20338518
